5-Formimino-tetrahydro-folic acid = 5,10-Methenyl-tetrahydro-folic acid + NH3 ( Folate metabolism )
Source: INOH, through Pathway Commons. Organism: Homo sapiens.
Pathway Commons derived these pairs by rule from the database's reactions. Any PMIDs belong to those reactions, and may not test the pair. Where INOH names a whole class, such as kinases, every member is listed, tested or not.

Network:
Each of 5-Formimino-tetrahydro-folic acid, (6R)-5,10-methenyltetrahydrofolic acid, ammonia is consumed under control of FTCD.
5-Formimino-tetrahydro-folic acid is used to produce (6R)-5,10-methenyltetrahydrofolic acid, ammonia.
Each of (6R)-5,10-methenyltetrahydrofolic acid, ammonia is used to produce 5-Formimino-tetrahydro-folic acid.
FTCD controls production of (6R)-5,10-methenyltetrahydrofolic acid, 5-Formimino-tetrahydro-folic acid, ammonia.
(6R)-5,10-methenyltetrahydrofolic acid reacts with ammonia.

Genes (1): FTCD
Small molecules (3): (6R)-5,10-methenyltetrahydrofolic acid; 5-Formimino-tetrahydro-folic acid; ammonia